Pyridoxine 5'-phosphate biosynthesis in Wolbachia pipientis subsp. Culex pipiens (strain wPip)

Class: Cofactor biosynthesis

Sub-pathway: pyridoxine 5'-phosphate from D-erythrose 4-phosphate
Step 5 of 5: Pyridoxine 5'-phosphate synthase, gene pdxJ (WP0613), UniProt B3CLF3, EC 2.6.99.2
  3-amino-2-oxopropyl phosphate + 1-deoxy-D-xylulose 5-phosphate = pyridoxine 5'-phosphate + phosphate + 2 H2O + H(+) [RHEA:15265]
  Location: Cytoplasm
  Function: Catalyzes the complicated ring closure reaction between the two acyclic compounds 1-deoxy-D-xylulose-5-phosphate (DXP) and 3-amino-2-oxopropyl phosphate (1-amino-acetone-3-phosphate or AAP) to form pyridoxine 5'-phosphate (PNP) and inorganic phosphate.
  Evidence for the pathway: by sequence model
